Ortholog: spore cortex protein
KEGG ortholog K06345
Symbol: coxA

Genes in model organisms
  Bacillus subtilis subsp. subtilis 168: coxA
